Target: THBS2
Organism: Homo sapiens
Identifier: P35442
Protein name: Thrombospondin-2

Regulation collected from pathway and interaction resources:
1. FGF2 (Fibroblast growth factor 2) acts on THBS2 [Cellinker; PMID 30168023]
2. HOXB7 (Homeobox protein Hox-B7) represses transcription of THBS2 [TRRUST, DoRothEA confidence D; PMID 21183939]
3. MYC (Myc proto-oncogene protein) regulates transcription of THBS2 [ENCODE-proximal, HTRIdb; PMID 18414489]
4. hsa-miR-27b targets the mRNA of THBS2 [miRTarBase; PMID 24177325]
5. hsa-miR-9 targets the mRNA of THBS2 [miRTarBase; PMID 33414448]
6. Binding partners, no direction known: MMP2 [HPRD, Lit-BM-17; PMID 10900205]; THBS2 [HINT, HPRD; PMID 1459996, 8463250]

Intercellular roles and location: adhesion, ecm, extracellular, intracellular, ligand, matrix adhesion, secreted